Organism: Homo sapiens
Source: CollecTRI2
Regulator class: DNA-binding transcription factor
Content: signed links from curated resources and from text mining of abstracts (ExTRI2); counts in brackets are statements of an increase or a decrease

Activated targets (7):
- SLC1A5 (solute carrier family 1 member 5): ExTRI2 (2 up, 0 down); PMID 26197457
- CTNNB1 (catenin beta 1): ExTRI2; PMID 37554218
- MLXIPL (MLX interacting protein like): ExTRI2; PMID 20682844
- PPP1R3C (protein phosphatase 1 regulatory subunit 3C): ExTRI2; PMID 23207906
- TXNIP (thioredoxin interacting protein): ExTRI2, NTNU Curated (36 up, 4 down); PMID 18458340, 19246513, 19706488, 21192937, 21779470, 21908621, 31993438, 36398713 and 17 more
- ARRDC4 (arrestin domain containing 4): ExTRI2 (2 up, 0 down); PMID 30717828, 29282201, 27500491
- LDHA (lactate dehydrogenase A): ExTRI2, NTNU Curated (2 up, 0 down); PMID 16782875

Repressed targets (2):
- MLX (MAX dimerization protein MLX): ExTRI2 (1 up, 1 down); PMID 26197457, 25332233
- RUBCN (rubicon autophagy regulator): ExTRI2; PMID 35235784

Targets with no sign in the literature, given a positive sign by the database's default rules (2):
- MYC (MYC proto-oncogene, bHLH transcription factor): ExTRI2; PMID 27308539
- PRDX3 (peroxiredoxin 3): ExTRI2; PMID 35235784

Regulator: MLXIP (MLX interacting protein)
